Organism: Homo sapiens

Receptors in cell-cell communication lists:
1. THRB (Thyroid hormone receptor beta): listed by MEBOCOST, MetaLinksDB; metabolite nuclear receptor; metabolite activation
2. SLC16A2 (Monocarboxylate transporter 8): listed by MEBOCOST; metabolite transporter
3. THRA (Thyroid hormone receptor alpha): listed by MEBOCOST; metabolite nuclear receptor

Ligand: Thyroxine